tp53rk.L role in eye and chondrocranium devleopment in Xenopus
Organism: Xenopus laevis
Type: Gene Ontology causal activity model

Activities in causal order:
1. activity of XB-GENE-17338659 [mutant phenotype: PMID 36116039]
   is causally upstream of or within eye development [mutant phenotype: PMID 36116039]
2. activity of XB-GENE-17338659 [mutant phenotype: PMID 36116039]
   is causally upstream of or within step 3 (positive regulation of cartilage development) [mutant phenotype: PMID 36116039]
3. positive regulation of cartilage development
   occurs in: head region [PMID 36116039]

Gene products: XB-GENE-17338659